TPM2 (Homo sapiens): relations recorded in Comparative Toxicogenomics Database
Gene-to-gene relations here were derived automatically, often by joining two papers through a shared chemical. They need not mean that one gene acts on the other.

TPM2 has its expression controlled by NOG [PMID 27188386].
TPM2 is affected by 17beta-estradiol [PMID 31614463]; 2,3,7,8-tetrachlorodibenzodioxine [PMID 22574217, 24680724, 26377647, 34747641]; 4,4'-sulfonyldiphenol [PMID 34186270]; 5-aza-2'-deoxycytidine [PMID 17145863, 21095227]; 5-azacytidine [PMID 20823114]; Arsenic [PMID 35994080]; Cuprizon [PMID 34122009]; Mercury [PMID 16823088]; N(alpha)-methyl-L-tryptophan [PMID 31054353]; S-(1,2-dichlorovinyl)-L-cysteine [PMID 35811015]; Selenium [PMID 19244175]; Vitamin E [PMID 19244175]; aflatoxin B1 [PMID 21641981, 27153756]; all-trans-retinoic acid [PMID 21934132, 33167477, 34742744]; aristolochic acid A [PMID 33212167]; benzatropine [PMID 34122009]; benzo[a]pyrene [PMID 22316170, 27901495]; bis(2-ethylhexyl) phthalate [PMID 31163220]; bisphenol A [PMID 20219716, 25047013, 29275510, 30816183, 32528016, 33376534 and 4 more]; bisphenol F [PMID 34186270]; cadmium dichloride [PMID 24527689]; chloropicrin [PMID 28476498]; cisplatin [PMID 22023808, 27392435]; clozapine [PMID 34122009]; copper(II) sulfate [PMID 19549813].
TPM2 is affected by cyclosporin A [PMID 19770486, 27989131]; diethylstilbestrol [PMID 36621641]; dorsomorphin [PMID 27188386]; doxorubicin [PMID 29385562, 29803840]; entinostat [PMID 26272509, 27188386]; hydralazine [PMID 17183730]; ivermectin [PMID 32959892]; lipopolysaccharide [PMID 35811015]; methylmercury chloride [PMID 34089799]; perfluorooctanoic acid [PMID 25868421, 36326898]; potassium dichromate [PMID 23718831]; sunitinib [PMID 31533062]; temozolomide [PMID 31758290]; tert-butyl hydroperoxide [PMID 15336504]; valproic acid [PMID 17183730, 29154799]; zoledronic acid [PMID 28871336].